Relations of Homo sapiens FAM124A in Comparative Toxicogenomics Database, through Pathway Commons
Pathway Commons computed the links between genes from records about chemicals. Many just mean that two genes share a chemical or a treatment in the cited papers.

FAM124A has its expression controlled by NOG [PMID 27188386]; TGFB1 [PMID 30165855].
FAM124A is affected by 17beta-estradiol [PMID 30165855]; N(alpha)-methyl-L-tryptophan [PMID 31054353]; N-Nitrosopyrrolidine [PMID 32234424]; all-trans-retinoic acid [PMID 21934132]; atrazine [PMID 22378314]; benzo[a]pyrene [PMID 19770486, 22316170, 27901495, 32234424]; bis(2-ethylhexyl) phthalate [PMID 31163220]; bisphenol A [PMID 31601247]; copper(II) sulfate [PMID 19549813]; diazinon [PMID 22964155]; dorsomorphin [PMID 27188386]; doxorubicin [PMID 29803840]; iron dichloride [PMID 35984750]; malathion [PMID 37047231]; mercury dibromide [PMID 26272509, 27188386]; methylmercury chloride [PMID 28001369]; p-chloromercuribenzoic acid [PMID 26272509, 27188386]; panobinostat [PMID 26272509, 27188386]; phenylmercury acetate [PMID 26272509, 27188386]; trichostatin A [PMID 24935251, 26272509, 27188386]; triclosan [PMID 30510588]; valproic acid [PMID 23179753, 24383497, 24935251, 26272509, 27188386, 28001369].